Stereocilium
Organism: Homo sapiens
Source: UniProt location, location

Members (35):
ADCY6, ANKRD24, ATP8B1, CDC14A, CIB2, CLIC5, ELMOD3, EPS8, EPS8L2, ESPN, ESPNL, FCHSD2, FSCN2, GRXCR1, GRXCR2, HOMER2, KPTN, LOXHD1, MORN4, MPP1, MYO15A, MYO3A, MYO3B, PDZD7, PLS1, PTPRQ, RDX, RIPOR2, SLC4A7, STRC, STX4, TPRN, TSPEAR, TWF2, WHRN